TCP10L (t-complex 10 (mouse)-like)
Signalling relations curated in SPIKE. Organism: Homo sapiens.

Interacts with: MXD4 (IP) [PMID 16189514]